Schematic overview of ligand-stimulated SR signal transduction
Scavenger Receptor Structure and Function in Health and Disease. Izma Abdul Zani, et al. Cells. 2015 Jun;4(2):178-201. PMC4493455, Figure 2

Schematic overview of ligand-stimulated SR signal transduction. OxLDL-stimulated activation of intracellular signaling pathways is exemplified by SR-A, SR-B2 (CD36) and SR-E1 (LOX-1). Different endocytosis pathway are denoted 1–3 (1) caveolae-mediated uptake, (2) lipid-raft dependent uptake, and (3) clathrin-independent pathway.

Automatic matches of the figure's words to Homo sapiens gene names (unchecked): SRA1, CD36, FYN, LYN
